Organism: Escherichia coli K-12 MG1655
EC: 5.4.99.24
Location: Cytoplasmic
General function: Translation, ribosomal structure and biogenesis
Specific function: Responsible for synthesis of pseudouridine from uracil at positions 955, 2504 and 2580 in 23S ribosomal RNA

Reactions:
23S rRNA uridine(955)/uridine(2504)/uridine(2580) => 23S rRNA pseudouridine(955)/pseudouridine(2504)/pseudouridine(2580)

Gene Ontology:
Function: binding; catalytic activity; intramolecular transferase activity; isomerase activity; nucleic acid binding; pseudouridine synthase activity; RNA binding
Process: cellular macromolecule metabolic process; macromolecule metabolic process; metabolic process; pseudouridine synthesis; RNA metabolic process; RNA modification

References:
PMID 9278503, PMID 1704367, PMID 9660827, PMID 10089432, PMID 16738553, PMID 1447160, PMID 8905232

Protein: Ribosomal large subunit pseudouridine synthase C (rluC, b1086, UniProt P0AA39); also called rRNA pseudouridylate synthase C, rRNA-uridine isomerase C